Activated NTRK2 signals through FYN

Organism: Homo sapiens
Source: Reactome R-HSA-9032500; GO: neurotrophin TRK receptor signaling pathway (GO:0048011)

In mouse brain, Fyn activation downstream of Bdnf-induced Ntrk2 (TrkB) signaling results in increased protein levels of AMPA receptor subunits Gria2 (GluR2), Gria3 (GluR3) and Gria1 (GluR1) without change in mRNA levels (Narisawa-Saito et al. 1999).
BDNF-mediated activation of NTRK2 increases phosphorylation of voltage gated sodium channels by FYN, resulting in decrease of sodium currents (Ahn et al. 2007).
FYN activation downstream of NTRK2 is implicated in olygodendrocyte myelination and contributes to BDNF-induced activation of ERK1/2 (MAPK3/1) through an unknown mechanism (Peckham et al. 2015).
Besides acting downstream of NTRK2, FYN and other SRC kinases, activated by other receptors such as GPCRs, may phosphorylate NTRK2 and enhance its catalytic activity (Rajagopal and Chao 2006, Huang and McNamara 2010).
Evidence (PubMed): 26449489, 12663749, 16860569, 20064930, 17959796, 10051665, 9648856

Part of: Signaling by NTRK2 (TRKB)
Child pathways:
- NTRK2 activates RAC1

Steps, following the curated links (steps without a link are placed after those that make their inputs):

(1) Activated NTRK2 binds FYN
MyrG-FYN-1 + BDNF:p-5Y-NTRK2 homodimer => BDNF:p-5Y-NTRK2 homodimer:MyrG-FYN-1
Location: plasma membrane
Upon BDNF-mediated activation, FYN, a SRC family kinase, binds to the phosphorylated C-tail of NTRK2 (TRKB) (Iwasaki et al. 1998).
Where:
  MyrG-FYN-1: with N-myristoylglycine at 2
  BDNF:p-5Y-NTRK2 homodimer = complex of p-5Y-NTRK2, BDNF:p-5Y-TRKB
  p-5Y-NTRK2: with O4'-phospho-L-tyrosine at 516, O4'-phospho-L-tyrosine at 702, O4'-phospho-L-tyrosine at 706, O4'-phospho-L-tyrosine at 707, O4'-phospho-L-tyrosine at 817
  BDNF:p-5Y-TRKB = complex of p-5Y-NTRK2, BDNF homodimer
  BDNF homodimer = complex of 2 BDNF
  BDNF:p-5Y-NTRK2 homodimer:MyrG-FYN-1 = complex of MyrG-FYN-1, BDNF:p-5Y-NTRK2 homodimer
Evidence (PubMed): 9648856
Follows, from another pathway: BDNF-bound NTRK2 dimers trans-autophosphorylate (in BDNF activates NTRK2 (TRKB) signaling)
Followed by: step 2

(2) NTRK2-bound FYN autophosphorylates
BDNF:p-5Y-NTRK2 homodimer:MyrG-FYN-1 [plasma membrane] + ATP [cytosol] => BDNF:p-5Y-NTRK2 homodimer:MyrG,p-Y420-FYN-1 [plasma membrane] + ADP [cytosol]
Enzyme or catalyst: BDNF:p-5Y-NTRK2 homodimer:MyrG-FYN-1 [plasma membrane], protein tyrosine kinase activity (active unit: MyrG-FYN-1) (EC 2.7.10.2)
Upon binding to BDNF-activated NTRK2 (TRKB) receptor, autophosphorylation of FYN at tyrosine residue Y420 increases (Mizuno et al. 2003). The exact stoichiometry and involvement of other proteins is not known.
Where:
  BDNF:p-5Y-NTRK2 homodimer:MyrG,p-Y420-FYN-1 = complex of MyrG-p-Y420-FYN-1, BDNF:p-5Y-NTRK2 homodimer
  MyrG-p-Y420-FYN-1: with N-myristoylglycine at 2, O4'-phospho-L-tyrosine at 420
Evidence (PubMed): 12663749
Followed by: step 3
Leads on, in another pathway, to: DOCK3 binds FYN associated with NTRK2 (in NTRK2 activates RAC1)

(3) Activated FYN binds GRIN2B
BDNF:p-5Y-NTRK2 homodimer:MyrG,p-Y420-FYN-1 + GRIN2B => BDNF:p-5Y-NTRK2 homodimer:MyrG,p-Y420-FYN-1:GRIN2B
Location: plasma membrane
The complex of activated NTRK2 (TRKB) and activated FYN binds to the NMDA receptor complex subunit GRIN2B (also known as NR2B or GluN2B). The GRIN2A subunit of the NMDA receptor does not co-immunoprecipitate with activated FYN (Mizuno et al. 2003, Li et al. 2017). It is not clear whether FYN interacts with GRIN2B in the context of the NMDA receptor complex.
Where:
  BDNF:p-5Y-NTRK2 homodimer:MyrG,p-Y420-FYN-1:GRIN2B = complex of BDNF:p-5Y-NTRK2 homodimer:MyrG,p-Y420-FYN-1, GRIN2B
Evidence (PubMed): 28497343, 12663749
Followed by: step 4

(4) FYN-mediated phosphorylation of GRIN2B
BDNF:p-5Y-NTRK2 homodimer:MyrG,p-Y420-FYN-1:GRIN2B [plasma membrane] + ATP [cytosol] => BDNF:p-5Y-NTRK2 homodimer:MyrG,p-Y420-FYN-1:p-Y1474-GRIN2B [plasma membrane] + ADP [cytosol]
Enzyme or catalyst: BDNF:p-5Y-NTRK2 homodimer:MyrG,p-Y420-FYN-1:GRIN2B [plasma membrane], protein tyrosine kinase activity (active unit: MyrG-p-Y420-FYN-1) (EC 2.7.10.2)
Kinase activity of FYN is needed for tyrosine phosphorylation of the GRIN2B (also known as NR2B or GluN2B) subunit of the NMDA receptor complex in response to BDNF-mediated activation of the NTRK2 (TRKB) receptor (Mizuno et al. 2003, Li et al. 2017). The exact stoichiometry of this reaction and involvement of other proteins is not known.
Based on studies in rats, phosphorylation of GRIN2B by FYN downstream of NTRK2 signaling plays an important role in long term potentiation (LTP) and spatial memory formation (Mizuno et al. 2003) as well as in spinal LTP and pain hypersensitivity after peripheral nerve injury (Li et al. 2017).
Where:
  BDNF:p-5Y-NTRK2 homodimer:MyrG,p-Y420-FYN-1:p-Y1474-GRIN2B = complex of BDNF:p-5Y-NTRK2 homodimer:MyrG,p-Y420-FYN-1, p-Y1474-GRIN2B
  p-Y1474-GRIN2B: with O4'-phospho-L-tyrosine at 1474
Evidence (PubMed): 28497343, 12663749

(5) SRC,FYN phosphorylate NTRK2
NTRK2 [plasma membrane] + 2 ATP [cytosol] => 2 ADP [cytosol] + p-Y706,Y707-NTRK2 [plasma membrane]
Enzyme or catalyst: MyrG-p-Y419-SRC,(MyrG-p-Y420-FYN-1) [plasma membrane], protein tyrosine kinase activity (EC 2.7.10.2)
Activated SRC and, probably FYN, can phosphorylate NTRK2 (TRKB) on tyrosine residues Y706 and Y707 in the absence of ligand binding, thus increasing the catalytic activity of NTRK2 (Huang and McNamara 2010).
Where:
  p-Y706,Y707-NTRK2: with O4'-phospho-L-tyrosine at 706, O4'-phospho-L-tyrosine at 707
  MyrG-p-Y419-SRC,(MyrG-p-Y420-FYN-1) = any of MyrG-p-Y419-SRC, MyrG-p-Y420-FYN-1
  MyrG-p-Y419-SRC: with N-myristoylglycine at 2, O4'-phospho-L-tyrosine at 419
Evidence (PubMed): 20064930

Genes (sub-pathways included) (7): BDNF, DOCK3, FYN, GRIN2B, NTRK2, RAC1, SRC